EC 3.2.1.170: mannosylglycerate hydrolase

Class: Hydrolases (EC 3.-.-.-) > Glycosylases (EC 3.2.-.-) > Glycosidases, i.e. enzymes hydrolyzing O- and S-glycosyl compounds (EC 3.2.1.-)
Reaction catalysed:
- (2R)-2-O-(alpha-D-mannosyl)-glycerate + H2O = (R)-glycerate + D-mannose
Rhea reactions: (2R)-2-O-(alpha-D-mannosyl)-glycerate + H2O = (R)-glycerate + D-mannose (RHEA:58456)
Comments:
- The enzyme participates in the mannosylglycerate degradation pathway of some bacteria.
- Mannosylglycerate is phosphorylated during transport into the cell, and the phosphorylated form is hydrolyzed by this enzyme.

Swiss-Prot proteins (4 in 3 organisms):
- Rubrobacter radiotolerans (Arthrobacter radiotolerans): mgh (J9PY59)
- Selaginella moellendorffii (Gemmiferous spikemoss) (Kungiselaginella moellendorffii): MGH (D8QTR2), SELMODRAFT_447962 (D8T3S4)
- Thermus thermophilus (strain ATCC BAA-163 / DSM 7039 / HB27): mgh (Q72K04)
